RASSF2 (Homo sapiens): relations recorded in Comparative Toxicogenomics Database
Gene-to-gene relations here were derived automatically, often by joining two papers through a shared chemical. They need not mean that one gene acts on the other.

RASSF2 has its expression controlled by NOG [PMID 27188386].
RASSF2 has its state changed by AQP7 [PMID 11972053, 32406909]; AQP9 [PMID 11972053, 19341753, 32406909]; AS3MT [PMID 28537708, 32406909]; CTSL [PMID 23968587, 32406909]; CXCL8 [PMID 25435355, 28238931]; GSTO1 [PMID 16930657, 32406909]; HSPA1A [PMID 25435355, 31730894]; PNP [PMID 12928150, 19248796, 32406909]; SLCO1B1 [PMID 16479312, 32406909].
RASSF2 is affected by 17beta-estradiol [PMID 31614463, 36828454]; 2,2',5,5'-tetrachlorobiphenyl [PMID 36804509]; 5-aza-2'-deoxycytidine [PMID 17013896]; Aflatoxin B2 alpha [PMID 30157460]; CGP 52608 [PMID 28238834]; Dasatinib [PMID 20579391]; FR900359 [PMID 37730182]; Licochalcone B [PMID 33647349]; N(alpha)-methyl-L-tryptophan [PMID 31054353]; Resveratrol [PMID 23557933]; aflatoxin B1 [PMID 22100608, 30157460]; all-trans-retinoic acid [PMID 16788091, 23724009, 23830798, 33167477]; aristolochic acid A [PMID 33212167]; arsenite(3-) [PMID 32406909]; benzene [PMID 19162166]; benzo[a]pyrene [PMID 25435355, 25690898, 27901495, 32234424]; benzo[e]pyrene [PMID 30157460]; bisphenol A [PMID 26063408, 31601247, 36828454]; copper(II) sulfate [PMID 19549813]; curcumin [PMID 17198877]; cyclosporin A [PMID 27989131]; cytarabine [PMID 21198554]; dorsomorphin [PMID 27188386]; indometacin [PMID 24737281]; isotretinoin [PMID 20436886].
RASSF2 is affected by leflunomide [PMID 28988120]; methapyrilene [PMID 30157460]; nickel atom [PMID 25583101]; ozone [PMID 26035830]; pentanal [PMID 26079696]; propanal [PMID 26079696]; sulforaphane [PMID 31838189]; sunitinib [PMID 31533062]; temozolomide [PMID 31758290]; trichostatin A [PMID 24935251, 26272509, 27188386]; urethane [PMID 28818685]; valproic acid [PMID 19101580, 24935251, 28001369, 29154799]; zearalenone [PMID 36828454].
RASSF2 is in a complex with G3BP1; RORA.